DnaJ homolog subfamily B member 1 (DNAJB1) (DnaJ homolog subfamily B member 1, DNAJB1, UniProt P25685)

Organism: Homo sapiens

Function:
Interacts with HSP70 and can stimulate its ATPase activity. Stimulates the association between HSC70 and HIP.

Reactions it takes part in:
DnaJ homolog subfamily B member 1 (DNAJB1) => Major prion protein (PRNP)